Curated chemical-gene interactions, Comparative Toxicogenomics Database
Organism: Canis lupus familiaris

Effects on cell and tissue processes:
- the compound results in decreased chlorinated hydrocarbon catabolic process, in Microsomes, Liver (PMID 28647665)
- [the compound results in decreased chlorinated hydrocarbon catabolic process] which results in decreased hydrolysis of Fluorescent Dyes, in Microsomes, Liver (PMID 28647665)

Compound: bis(4-nitrophenyl)phosphate (MeSH C002887)
